Estradiol (part 17 of 36)
Homo sapiens, Comparative Toxicogenomics Database, MeSH D004958

- [Estradiol co-treated with TGFB1 protein] results in increased expression of FUT4 mRNA (PMID 30165855)
- [Estradiol co-treated with Tetrachlorodibenzodioxin] results in increased expression of FUT9 mRNA (PMID 19619570)
- [Estradiol co-treated with TGFB1 protein] results in decreased expression of FXYD3 mRNA (PMID 30165855)
- [Estradiol co-treated with TGFB1 protein] results in increased expression of FXYD5 mRNA (PMID 30165855)
- [Estradiol co-treated with Tetrachlorodibenzodioxin] results in decreased expression of FYN mRNA (PMID 19619570)
- [Estradiol co-treated with Progesterone] results in decreased expression of FZD10 mRNA (PMID 20660070)
- [Estradiol co-treated with TGFB1 protein] results in increased expression of FZD10 mRNA (PMID 30165855)
- [Estradiol co-treated with Progesterone] results in increased expression of FZD5 mRNA (PMID 20660070)
- [Estradiol co-treated with TGFB1 protein] results in decreased expression of FZD5 mRNA (PMID 30165855)
- [Estradiol co-treated with Progesterone] results in decreased expression of FZD7 mRNA (PMID 20660070)
- [Estradiol co-treated with TGFB1 protein] results in increased expression of FZD7 mRNA (PMID 30165855)
- [Estradiol co-treated with TGFB1 protein] results in increased expression of FZD8 mRNA (PMID 30165855)
- [Estradiol co-treated with Progesterone] results in increased expression of FZR1 protein (PMID 23029392)
- Estradiol results in decreased expression of and affects the localization of FZR1 protein (PMID 23029392)
- lactacystin inhibits the reaction [Estradiol affects the localization of FZR1 protein] (PMID 23029392)
- [Estradiol co-treated with Progesterone] results in decreased expression of G0S2 mRNA (PMID 20660070)
- [Estradiol co-treated with TGFB1 protein] results in increased expression of G0S2 mRNA (PMID 30165855)
- Estradiol inhibits the reaction [6-(4-chlorophenyl)imidazo(2,1-b)(1,3)thiazole-5-carbaldehyde O-(3,4-dichlorobenzyl)oxime results in decreased expression of G6PC1 mRNA] (PMID 21768169)
- Estradiol inhibits the reaction [Phenobarbital results in decreased expression of G6PC1 mRNA] (PMID 21768169)
- NR1I3 mutant form inhibits the reaction [Estradiol inhibits the reaction [6-(4-chlorophenyl)imidazo(2,1-b)(1,3)thiazole-5-carbaldehyde O-(3,4-dichlorobenzyl)oxime results in decreased expression of G6PC1 mRNA]] (PMID 21768169)
- NR1I3 mutant form inhibits the reaction [Estradiol inhibits the reaction [Phenobarbital results in decreased expression of G6PC1 mRNA]] (PMID 21768169)
- [Progesterone co-treated with Estradiol] inhibits the reaction [6-(4-chlorophenyl)imidazo(2,1-b)(1,3)thiazole-5-carbaldehyde O-(3,4-dichlorobenzyl)oxime results in decreased expression of G6PC1 mRNA] (PMID 21768169)
- [Progesterone co-treated with Estradiol] inhibits the reaction [Phenobarbital results in decreased expression of G6PC1 mRNA] (PMID 21768169)
- [Estradiol co-treated with TGFB1 protein] results in decreased expression of G6PD mRNA (PMID 30165855)
- [Estradiol co-treated with TGFB1 protein] results in increased expression of GAB3 mRNA (PMID 30165855)
- [Estradiol co-treated with Progesterone] results in decreased expression of GABBR1 mRNA (PMID 20660070)
- [Estradiol co-treated with Tetrachlorodibenzodioxin] results in increased expression of GABBR2 mRNA (PMID 19619570)
- [Estradiol co-treated with TGFB1 protein] results in increased expression of GABBR2 mRNA (PMID 30165855)
- Raloxifene Hydrochloride promotes the reaction [Estradiol results in increased expression of GABBR2 mRNA] (PMID 21185374)
- [Estradiol co-treated with Progesterone] results in decreased expression of GABRE mRNA (PMID 20660070)
- [Estradiol co-treated with TGFB1 protein] results in decreased expression of GABRE mRNA (PMID 30165855)
- [Estradiol co-treated with Progesterone] results in decreased expression of GABRP mRNA (PMID 20660070)
- [Estradiol co-treated with Norethindrone Acetate] results in increased expression of GADD45A mRNA (PMID 22217510)
- [Estradiol co-treated with Progesterone] results in decreased expression of GADD45A mRNA (PMID 20660070)
- [Estradiol co-treated with TGFB1 protein] results in increased expression of GADD45A mRNA (PMID 30165855)
- [Estradiol co-treated with TGFB1 protein] results in increased expression of GADD45B mRNA (PMID 30165855)
- [Estradiol co-treated with Tetrachlorodibenzodioxin] results in decreased expression of GAL mRNA (PMID 19619570)
- [Estradiol co-treated with TGFB1 protein] results in increased expression of GAL mRNA (PMID 30165855)
- [Estradiol co-treated with TGFB1 protein] results in decreased expression of GALK1 mRNA (PMID 30165855)
- [Estradiol co-treated with TGFB1 protein] results in increased expression of GALNT10 mRNA (PMID 30165855)
- [Estradiol co-treated with Tetrachlorodibenzodioxin] results in increased expression of GALNT12 mRNA (PMID 19619570)
- [Estradiol co-treated with TGFB1 protein] results in decreased expression of GALNT12 mRNA (PMID 30165855)
- [Estradiol co-treated with TGFB1 protein] results in increased expression of GALNT14 mRNA (PMID 30165855)
- [Estradiol co-treated with TGFB1 protein] results in decreased expression of GALNT15 mRNA (PMID 30165855)
- [Estradiol co-treated with TGFB1 protein] results in increased expression of GALNT16 mRNA (PMID 30165855)
- [Estradiol co-treated with TGFB1 protein] results in increased expression of GALNT2 mRNA (PMID 30165855)
- [Estradiol co-treated with Tetrachlorodibenzodioxin] results in increased expression of GALR2 mRNA (PMID 19619570)
- [Estradiol co-treated with TGFB1 protein] results in decreased expression of GAMT mRNA (PMID 30165855)
- [Progesterone co-treated with Estradiol] results in decreased expression of GAP43 mRNA (PMID 17404688)
- [Estradiol co-treated with TGFB1 protein] results in increased expression of GAREM1 mRNA (PMID 30165855)
- [Estradiol co-treated with TGFB1 protein] results in increased expression of GAREM2 mRNA (PMID 30165855)
- [Estradiol co-treated with TGFB1 protein] results in decreased expression of GARIN5A mRNA (PMID 30165855)
- [Estradiol co-treated with Bucladesine co-treated with Medroxyprogesterone Acetate] results in decreased expression of GARS1 mRNA (PMID 20823114)
- [Estradiol co-treated with TGFB1 protein] results in decreased expression of GAS1 mRNA (PMID 30165855)
- [Estradiol co-treated with TGFB1 protein] results in decreased expression of GAS2L3 mRNA (PMID 30165855)
- [Estradiol co-treated with Progesterone] results in increased expression of GAS6 mRNA (PMID 20660070)
- [Estradiol co-treated with TGFB1 protein] results in increased expression of GAS6 mRNA (PMID 30165855)
- Fulvestrant inhibits the reaction [Estradiol results in increased expression of GAS6 mRNA] (PMID 19429434)
- [Estradiol co-treated with TGFB1 protein] results in decreased expression of GASK1B mRNA (PMID 30165855)
- [Progesterone co-treated with Estradiol] results in increased expression of GAST mRNA (PMID 17404688)
- [Estradiol co-treated with TGFB1 protein] results in decreased expression of GATM mRNA (PMID 30165855)
- [Estradiol co-treated with Bucladesine co-treated with Medroxyprogesterone Acetate] results in increased expression of GBE1 mRNA (PMID 20823114)
- [Estradiol co-treated with TGFB1 protein] results in increased expression of GBGT1 mRNA (PMID 30165855)
- [Estradiol co-treated with Bucladesine co-treated with Medroxyprogesterone Acetate] results in decreased expression of GBP2 mRNA (PMID 20823114)
- [Estradiol co-treated with Progesterone] results in decreased expression of GBP2 mRNA (PMID 20660070)
- [Estradiol co-treated with TGFB1 protein] results in decreased expression of GBP2 mRNA (PMID 30165855)
- [Estradiol co-treated with TGFB1 protein] results in decreased expression of GBP4 mRNA (PMID 30165855)
- [Estradiol co-treated with TGFB1 protein] results in decreased expression of GBP6 mRNA (PMID 30165855)
- [Estradiol co-treated with TGFB1 protein] results in decreased expression of GCAT mRNA (PMID 30165855)
- [Estradiol co-treated with TGFB1 protein] results in decreased expression of GCH1 mRNA (PMID 30165855)
- [Estradiol co-treated with TGFB1 protein] results in decreased expression of GCLC mRNA (PMID 30165855)
- [Estradiol co-treated with Progesterone] results in decreased expression of GCNT1 mRNA (PMID 20660070)
- [Estradiol co-treated with Bucladesine co-treated with Medroxyprogesterone Acetate] results in decreased expression of GCNT2 mRNA (PMID 20823114)
- [Estradiol co-treated with TGFB1 protein] results in increased expression of GCNT4 mRNA (PMID 30165855)
- [Estradiol co-treated with TGFB1 protein] results in increased expression of GDF11 mRNA (PMID 30165855)
- [Estradiol co-treated with Progesterone] results in decreased expression of GDF15 mRNA (PMID 20660070)
- [Estradiol co-treated with Tetrachlorodibenzodioxin] results in increased expression of GDF15 mRNA (PMID 19619570)
- [Estradiol co-treated with TGFB1 protein] results in decreased expression of GDF15 mRNA (PMID 30165855)
- [Estradiol co-treated with TGFB1 protein] results in increased expression of GDF6 mRNA (PMID 30165855)
- [Estradiol co-treated with TGFB1 protein] results in decreased expression of GDPD3 mRNA (PMID 30165855)
- [Estradiol co-treated with TGFB1 protein] results in increased expression of GDPD5 mRNA (PMID 30165855)
- [Estradiol co-treated with Progesterone] results in decreased expression of GEM mRNA (PMID 20660070)
- [Estradiol co-treated with Tetrachlorodibenzodioxin] results in decreased expression of GEM mRNA (PMID 19619570)
- [Estradiol co-treated with TGFB1 protein] results in increased expression of GEM mRNA (PMID 30165855)
- Tamoxifen inhibits the reaction [Estradiol results in increased expression of GEM mRNA] (PMID 24758408)
- [Estradiol co-treated with TGFB1 protein] results in increased expression of GFOD1 mRNA (PMID 30165855)
- [Estradiol co-treated with Tetrachlorodibenzodioxin] results in decreased expression of GFRA1 mRNA (PMID 19619570)
- Tamoxifen inhibits the reaction [Estradiol results in increased expression of GFRA2 mRNA] (PMID 24758408)
- [Estradiol co-treated with Tetrachlorodibenzodioxin] results in decreased expression of GGH mRNA (PMID 19619570)
- [Estradiol co-treated with TGFB1 protein] results in decreased expression of GGT5 mRNA (PMID 30165855)
- [Estradiol co-treated with TGFB1 protein] results in decreased expression of GGT6 mRNA (PMID 30165855)
- [Estradiol co-treated with Progesterone] results in increased expression of GGTA1 mRNA (PMID 20660070)
- Estradiol inhibits the reaction [GH1 protein results in increased phosphorylation of JAK2 protein] (PMID 17272397)
- [Progesterone co-treated with Estradiol] results in increased secretion of GH1 protein (PMID 15772906)
- [Estradiol co-treated with Tetrachlorodibenzodioxin] results in increased expression of GHR mRNA (PMID 19619570)
- [Estradiol co-treated with Bucladesine co-treated with Medroxyprogesterone Acetate] results in increased expression of GIPC1 mRNA (PMID 20823114)
- [Estradiol co-treated with Tetrachlorodibenzodioxin] results in decreased expression of GJA1 mRNA (PMID 19619570)
- [Estradiol co-treated with Progesterone] results in decreased expression of GJA4 mRNA (PMID 20660070)
- [Progesterone co-treated with Estradiol] results in decreased expression of GJA4 mRNA (PMID 17404688)
- [Estradiol co-treated with TGFB1 protein] results in increased expression of GJA5 mRNA (PMID 30165855)
- [Estradiol co-treated with Progesterone] results in increased expression of GJB2 mRNA (PMID 20660070)
- [Estradiol co-treated with TGFB1 protein] results in decreased expression of GJB2 mRNA (PMID 30165855)
- [Estradiol co-treated with TGFB1 protein] results in decreased expression of GJB4 mRNA (PMID 30165855)
- [Estradiol co-treated with TGFB1 protein] results in increased expression of GJC1 mRNA (PMID 30165855)
- [Estradiol co-treated with TGFB1 protein] results in decreased expression of GJD3 mRNA (PMID 30165855)
- [Estradiol co-treated with TGFB1 protein] results in decreased expression of GK mRNA (PMID 30165855)
- Estradiol inhibits the reaction [Hydrogen Peroxide results in increased expression of GLB1 protein] (PMID 36567042)
- Fulvestrant inhibits the reaction [Estradiol results in decreased expression of GLB1 protein] (PMID 17075048)
- [Estradiol co-treated with TGFB1 protein] results in decreased expression of GLDC mRNA (PMID 30165855)
- [Estradiol co-treated with TGFB1 protein] results in increased expression of GLI1 mRNA (PMID 30165855)
- Estradiol inhibits the reaction [SHH protein results in increased expression of GLI1 mRNA] (PMID 20434536)
- [Estradiol co-treated with TGFB1 protein] results in increased expression of GLI2 mRNA (PMID 30165855)
- [Estradiol co-treated with Progesterone] results in decreased expression of GLIPR1 mRNA (PMID 20660070)
- [Estradiol co-treated with TGFB1 protein] results in increased expression of GLIPR1 mRNA (PMID 30165855)
- [Estradiol co-treated with TGFB1 protein] results in increased expression of GLIS3 mRNA (PMID 30165855)
- [Estradiol co-treated with Tetrachlorodibenzodioxin] results in decreased expression of GLRA3 mRNA (PMID 19619570)
- [Estradiol co-treated with TGFB1 protein] results in decreased expression of GLRB mRNA (PMID 30165855)
- MYC protein promotes the reaction [Estradiol results in increased expression of GLS protein] (PMID 27514991)
- [Estradiol co-treated with TGFB1 protein] results in decreased expression of GLS2 mRNA (PMID 30165855)
- [Estradiol co-treated with Norethindrone Acetate] results in increased expression of GLT1D1 mRNA (PMID 22217510)
- [Estradiol co-treated with Progesterone] results in increased expression of GLTP mRNA (PMID 20660070)
- [Estradiol co-treated with TGFB1 protein] results in decreased expression of GLUL mRNA (PMID 30165855)
- [Progesterone co-treated with Estradiol] results in increased expression of GLYAT mRNA (PMID 17404688)
- [Estradiol co-treated with TGFB1 protein] results in decreased expression of GMPR mRNA (PMID 30165855)
- [Estradiol co-treated with TGFB1 protein] results in increased expression of GNA12 mRNA (PMID 30165855)
- [Estradiol co-treated with TGFB1 protein] results in increased expression of GNA15 mRNA (PMID 30165855)
- [Estradiol co-treated with TGFB1 protein] results in decreased expression of GNAO1 mRNA (PMID 30165855)
- 3,3'-diindolylmethane inhibits the reaction [Estradiol results in decreased expression of GNAS mRNA] (PMID 11179685)
- Tetrachlorodibenzodioxin inhibits the reaction [Estradiol results in decreased expression of GNAS mRNA] (PMID 11179685)
- [Estradiol co-treated with TGFB1 protein] results in increased expression of GNB3 mRNA (PMID 30165855)
- [Estradiol co-treated with TGFB1 protein] results in increased expression of GNB4 mRNA (PMID 30165855)
- [Estradiol co-treated with Progesterone] results in increased expression of GNG11 mRNA (PMID 20660070)
- [Estradiol co-treated with Progesterone] results in decreased expression of GNG2 mRNA (PMID 20660070)
- [Estradiol co-treated with TGFB1 protein] results in increased expression of GNG2 mRNA (PMID 30165855)
- [Estradiol co-treated with Progesterone] results in decreased expression of GNG4 mRNA (PMID 20660070)
- [Estradiol co-treated with Progesterone] results in decreased expression of GNL2 mRNA (PMID 21453500)
- Clomiphene inhibits the reaction [Estradiol promotes the reaction [GNRH1 protein results in increased secretion of PRL protein]] (PMID 17054466)
- Estradiol promotes the reaction [GNRH1 protein results in increased secretion of PRL protein] (PMID 17054466)
- [Progesterone co-treated with Estradiol] results in increased secretion of GNRH1 protein (PMID 10566683)
- Raloxifene Hydrochloride inhibits the reaction [Estradiol promotes the reaction [GNRH1 protein results in increased secretion of PRL protein]] (PMID 17054466)
- Tamoxifen inhibits the reaction [[Progesterone co-treated with Estradiol] results in increased secretion of GNRH1 protein] (PMID 10566683)
- GNRHR protein inhibits the reaction [Estradiol promotes the reaction [TNF protein results in increased phosphorylation of NFKBIA protein]] (PMID 12574206)
- [Estradiol co-treated with Tetrachlorodibenzodioxin] results in increased expression of GOLM1 mRNA (PMID 19619570)
- [Estradiol co-treated with TGFB1 protein] results in decreased expression of GOLT1A mRNA (PMID 30165855)
- [Estradiol co-treated with TGFB1 protein] results in increased expression of GOPC mRNA (PMID 30165855)
- [Estradiol co-treated with Progesterone] results in increased expression of GOT1 mRNA (PMID 20660070)
- [Estradiol co-treated with TGFB1 protein] results in increased expression of GP1BB mRNA (PMID 30165855)
- [Estradiol co-treated with TGFB1 protein] results in decreased expression of GPC1 mRNA (PMID 30165855)
- [Estradiol co-treated with TGFB1 protein] results in increased expression of GPC2 mRNA (PMID 30165855)
- [Estradiol co-treated with TGFB1 protein] results in increased expression of GPC4 mRNA (PMID 30165855)
- [Estradiol co-treated with TGFB1 protein] results in increased expression of GPC6 mRNA (PMID 30165855)
- [Estradiol co-treated with Progesterone] results in increased expression of GPD1L mRNA (PMID 20660070)
- [Estradiol co-treated with TGFB1 protein] results in decreased expression of GPD1L mRNA (PMID 30165855)
- [Progesterone co-treated with Estradiol] results in increased expression of GPD1L mRNA (PMID 17404688)
- 2-(1-(3-dimethylaminopropyl)-5-methoxyindol-3-yl)-3-(1H-indol-3-yl)maleimide inhibits the reaction [[GPER1 protein co-treated with Estradiol] results in increased phosphorylation of MAPK1 protein] (PMID 37372083)
- 2-(1-(3-dimethylaminopropyl)-5-methoxyindol-3-yl)-3-(1H-indol-3-yl)maleimide inhibits the reaction [[GPER1 protein co-treated with Estradiol] results in increased phosphorylation of MAPK3 protein] (PMID 37372083)
- 2,2',4,4',5-brominated diphenyl ether analog inhibits the reaction [Estradiol analog binds to GPER1 protein] (PMID 29790728)
- 2,2',4,4'-tetrabromodiphenyl ether analog inhibits the reaction [Estradiol analog binds to GPER1 protein] (PMID 29790728)
- 2,2',4,5'-tetrabromodiphenyl ether analog inhibits the reaction [Estradiol analog binds to GPER1 protein] (PMID 29790728)
- 3-hydroxy-2,2',4,4',5,6'-hexabromodiphenyl ether inhibits the reaction [Estradiol analog binds to GPER1 protein] (PMID 29790728)
- 4-(6-bromo-1,3-benzodioxol-5-yl)-3a,4,5,9b-3H-cyclopenta(c)quinoline inhibits the reaction [Estradiol analog binds to GPER1 protein] (PMID 29790728)
- 4-(6-bromo-1,3-benzodioxol-5-yl)-3a,4,5,9b-3H-cyclopenta(c)quinoline inhibits the reaction [Estradiol results in increased expression of GPER1 protein] (PMID 28882636)
- Atrazine inhibits the reaction [Estradiol binds to GPER1 protein] (PMID 25616260)
- Estradiol binds to and results in increased activity of GPER1 protein (PMID 17088055)
- [Estradiol co-treated with bisphenol A] results in increased expression of GPER1 mRNA (PMID 29783106)
- Estradiol inhibits the reaction [Estradiol analog binds to GPER1 protein] (PMID 29790728)
- FR900359 inhibits the reaction [[GPER1 protein co-treated with Estradiol] results in increased phosphorylation of MAPK1 protein] (PMID 37372083)
- FR900359 inhibits the reaction [[GPER1 protein co-treated with Estradiol] results in increased phosphorylation of MAPK3 protein] (PMID 37372083)
- [Fulvestrant co-treated with 4-(6-bromo-1,3-benzodioxol-5-yl)-3a,4,5,9b-3H-cyclopenta(c)quinoline] inhibits the reaction [Estradiol results in increased expression of GPER1 mRNA] (PMID 28882636)
- [Fulvestrant co-treated with 4-(6-bromo-1,3-benzodioxol-5-yl)-3a,4,5,9b-3H-cyclopenta(c)quinoline] inhibits the reaction [Estradiol results in increased expression of GPER1 protein] (PMID 28882636)
- Fulvestrant inhibits the reaction [Estradiol results in increased expression of GPER1 protein] (PMID 28882636)
- GPER1 protein affects the reaction [Estradiol results in increased activity of MMP2 protein] (PMID 31468104)
- GPER1 protein affects the reaction [Estradiol results in increased activity of MMP9 protein] (PMID 31468104)
- GPER1 protein affects the reaction [Estradiol results in increased expression of MYC mRNA] (PMID 22453024)
- GPER1 protein affects the reaction [Estradiol results in increased phosphorylation of MAPK1 protein] (PMID 31468104)
- GPER1 protein affects the reaction [Estradiol results in increased phosphorylation of MAPK3 protein] (PMID 31468104)
- GPER1 protein affects the reaction [Estradiol results in increased phosphorylation of SRC protein] (PMID 31468104)
- GPER1 protein affects the susceptibility to Estradiol (PMID 24440569)
- [GPER1 protein co-treated with Estradiol] results in increased phosphorylation of MAPK1 protein (PMID 37372083)
- [GPER1 protein co-treated with Estradiol] results in increased phosphorylation of MAPK3 protein (PMID 37372083)
- [GPER1 protein results in increased susceptibility to Estradiol] which results in increased phosphorylation of MAPK1 protein (PMID 37372083)
- [GPER1 protein results in increased susceptibility to Estradiol] which results in increased phosphorylation of MAPK3 protein (PMID 37372083)
- N-(2-(4-bromocinnamylamino)ethyl)-5-isoquinolinesulfonamide inhibits the reaction [[GPER1 protein co-treated with Estradiol] results in increased phosphorylation of MAPK1 protein] (PMID 37372083)
- N-(2-(4-bromocinnamylamino)ethyl)-5-isoquinolinesulfonamide inhibits the reaction [[GPER1 protein co-treated with Estradiol] results in increased phosphorylation of MAPK3 protein] (PMID 37372083)
- pentabrominated diphenyl ether 100 analog inhibits the reaction [Estradiol analog binds to GPER1 protein] (PMID 29790728)
- [Estradiol co-treated with Bucladesine co-treated with Medroxyprogesterone Acetate] results in increased expression of GPKOW mRNA (PMID 20823114)
- [Estradiol co-treated with TGFB1 protein] results in decreased expression of GPM6A mRNA (PMID 30165855)
- [Estradiol co-treated with TGFB1 protein] results in decreased expression of GPM6B mRNA (PMID 30165855)
- [Estradiol co-treated with Bucladesine co-treated with Medroxyprogesterone Acetate] results in decreased expression of GPNMB mRNA (PMID 20823114)
- [Estradiol co-treated with Tetrachlorodibenzodioxin] results in decreased expression of GPNMB mRNA (PMID 19619570)
- Raloxifene Hydrochloride inhibits the reaction [Estradiol results in decreased expression of GPNMB mRNA] (PMID 21185374)
- [Estradiol co-treated with TGFB1 protein] results in increased expression of GPR132 mRNA (PMID 30165855)
- [Estradiol co-treated with TGFB1 protein] results in increased expression of GPR135 mRNA (PMID 30165855)
- [Estradiol co-treated with Progesterone] results in decreased expression of GPR155 mRNA (PMID 20660070)
- [Estradiol co-treated with TGFB1 protein] results in increased expression of GPR157 mRNA (PMID 30165855)
- [Estradiol co-treated with TGFB1 protein] results in decreased expression of GPR160 mRNA (PMID 30165855)
- [Estradiol co-treated with TGFB1 protein] results in increased expression of GPR161 mRNA (PMID 30165855)
- [Estradiol co-treated with TGFB1 protein] results in decreased expression of GPR162 mRNA (PMID 30165855)
- [Progesterone co-treated with Estradiol] results in decreased expression of GPR17 mRNA (PMID 17404688)
- [Estradiol co-treated with TGFB1 protein] results in increased expression of GPR173 mRNA (PMID 30165855)
- [Estradiol co-treated with TGFB1 protein] results in increased expression of GPR176 mRNA (PMID 30165855)
- [Estradiol co-treated with Norethindrone Acetate] results in decreased expression of GPR183 mRNA (PMID 22217510)
- [Estradiol co-treated with TGFB1 protein] results in increased expression of GPR3 mRNA (PMID 30165855)
- [Estradiol co-treated with TGFB1 protein] results in increased expression of GPR4 mRNA (PMID 30165855)
- [Estradiol co-treated with TGFB1 protein] results in increased expression of GPR68 mRNA (PMID 30165855)
- [Estradiol co-treated with Tetrachlorodibenzodioxin] results in decreased expression of GPR87 mRNA (PMID 19619570)
- [Estradiol co-treated with Progesterone] results in decreased expression of GPRC5A mRNA (PMID 20660070)
- [Estradiol co-treated with TGFB1 protein] results in decreased expression of GPRC5A mRNA (PMID 30165855)
- [Estradiol co-treated with Progesterone] results in decreased expression of GPRC5B mRNA (PMID 20660070)
- [Estradiol co-treated with TGFB1 protein] results in increased expression of GPRIN1 mRNA (PMID 30165855)
- [Estradiol co-treated with TGFB1 protein] results in decreased expression of GPRIN2 mRNA (PMID 30165855)
- Estradiol promotes the reaction [GPS2 protein binds to TFF1 promoter] (PMID 19858209)
- [Estradiol co-treated with Tetrachlorodibenzodioxin] results in increased expression of GPX2 mRNA (PMID 19619570)
- [Estradiol co-treated with TGFB1 protein] results in decreased expression of GPX2 mRNA (PMID 30165855)
- [Progesterone co-treated with Estradiol] results in decreased expression of GPX2 mRNA (PMID 17404688)
- [Estradiol co-treated with TGFB1 protein] results in increased expression of GPX7 mRNA (PMID 30165855)
- [Estradiol co-treated with Norethindrone Acetate] results in increased expression of GRAMD1A mRNA (PMID 22217510)
- [Estradiol co-treated with TGFB1 protein] results in increased expression of GRAMD1B mRNA (PMID 30165855)
- [Estradiol co-treated with TGFB1 protein] results in decreased expression of GRAMD1C mRNA (PMID 30165855)
- [Estradiol co-treated with TGFB1 protein] results in decreased expression of GRAMD2A mRNA (PMID 30165855)
- [Estradiol co-treated with TGFB1 protein] results in increased expression of GRAP2 mRNA (PMID 30165855)
- [Estradiol co-treated with TGFB1 protein] results in increased expression of GRB10 mRNA (PMID 30165855)
- [Estradiol co-treated with Tetrachlorodibenzodioxin] results in increased expression of GRB14 mRNA (PMID 19619570)
- IGF1R mutant form inhibits the reaction [Estradiol results in increased expression of GRB2 mRNA] (PMID 23094148)
- [Estradiol co-treated with TGFB1 protein] results in decreased expression of GRB7 mRNA (PMID 30165855)
- 1,3-bis(4-hydroxyphenyl)-4-methyl-5-(4-(2-piperidinylethoxy)phenol)-1H-pyrazole inhibits the reaction [Estradiol results in increased expression of GREB1 mRNA] (PMID 33419253)
- afimoxifene inhibits the reaction [Estradiol results in increased expression of GREB1 mRNA] (PMID 33769548)
- Arsenic inhibits the reaction [Estradiol results in increased expression of GREB1 mRNA] (PMID 33047385)
- bisphenol A promotes the reaction [Estradiol results in increased expression of GREB1 mRNA] (PMID 24856822)
- bisphenol B promotes the reaction [Estradiol results in increased expression of GREB1 mRNA] (PMID 24856822)
- bisphenol Z inhibits the reaction [Estradiol results in increased expression of GREB1 mRNA] (PMID 24856822)
- [Estradiol co-treated with Tetrachlorodibenzodioxin] results in decreased expression of GREB1 mRNA (PMID 19619570)
- [Estradiol co-treated with TGFB1 protein] results in decreased expression of GREB1 mRNA (PMID 30165855)
- Estradiol promotes the reaction [HSF protein binds to GREB1 promoter] (PMID 31614463)
- Estradiol promotes the reaction [NCOA3 protein binds to GREB1 enhancer] (PMID 20846786)
- Estradiol promotes the reaction [NCOA3 protein binds to GREB1 promoter] (PMID 25721606)
- Fulvestrant inhibits the reaction [Estradiol results in increased expression of GREB1 mRNA] (PMID 29389661, 29945225, 31393563)
- (+)-JQ1 compound affects the reaction [Estradiol promotes the reaction [NCOA3 protein binds to GREB1 promoter]] (PMID 25721606)
- (+)-JQ1 compound inhibits the reaction [Estradiol results in increased expression of GREB1 mRNA] (PMID 25721606)
- [Progesterone co-treated with Estradiol] results in increased expression of GREB1 mRNA (PMID 17404688)
- Raloxifene Hydrochloride inhibits the reaction [Estradiol results in increased expression of GREB1 mRNA] (PMID 21185374)
- sodium arsenite inhibits the reaction [Estradiol results in increased expression of GREB1 mRNA] (PMID 17283378)
- TBX21 protein inhibits the reaction [Estradiol results in increased expression of GREB1 mRNA] (PMID 20068169)
- [Estradiol co-treated with TGFB1 protein] results in increased expression of GREM1 mRNA (PMID 30165855)
- [Progesterone co-treated with Estradiol] results in decreased expression of GREM1 mRNA (PMID 17404688)
- [Estradiol co-treated with Progesterone] results in increased expression of GRHL1 mRNA (PMID 20660070)
- [Estradiol co-treated with TGFB1 protein] results in decreased expression of GRHL1 mRNA (PMID 30165855)
- [Estradiol co-treated with TGFB1 protein] results in decreased expression of GRHL2 mRNA (PMID 30165855)
- [Estradiol co-treated with TGFB1 protein] results in decreased expression of GRHL3 mRNA (PMID 30165855)
- NR3C1 protein inhibits the reaction [[Progesterone co-treated with 8-Bromo Cyclic Adenosine Monophosphate co-treated with Estradiol] results in decreased expression of GRIA1 mRNA] (PMID 23275455)
- NR3C2 protein promotes the reaction [[Progesterone co-treated with 8-Bromo Cyclic Adenosine Monophosphate co-treated with Estradiol] results in decreased expression of GRIA1 mRNA] (PMID 23275455)
- [Progesterone co-treated with 8-Bromo Cyclic Adenosine Monophosphate co-treated with Estradiol] results in decreased expression of GRIA1 mRNA (PMID 23275455)
- [Estradiol co-treated with TGFB1 protein] results in increased expression of GRIN2D mRNA (PMID 30165855)
- [Estradiol co-treated with TGFB1 protein] results in increased expression of GRIN3B mRNA (PMID 30165855)
- GRIP1 gene SNP affects the susceptibility to Estradiol (PMID 25622337)
- [Estradiol co-treated with TGFB1 protein] results in increased expression of GRK3 mRNA (PMID 30165855)
